Crk (Crk proto-oncogene, adaptor protein)
Mus musculus, PhosphoSitePlus regulatory sites

Protein type: Adaptor/scaffold; Motility/polarity/chemotaxis; Oncoprotein
UniProt: Q64010

Modified sites with a known effect (1):
- Y221 phosphorylation: GGPEPGPyAQPSVNT | function: molecular association, regulation; enzymatic activity, inhibited | protein binding: Abl iso4 (induced); CBL (induced); CRK (induced) | PMID 11380621; 20697350; 7700361
